SULT2B1: innate immunity interactions
Curated in InnateDB. Organism: Homo sapiens.

ACYP2 interacts with SULT2B1 (physical association). two hybrid, PMID 25416956